MNXR167081: reaction in the MetaNetX namespace

Reaction: GDP + mannosylinositol phosphorylphytoceramide = GDP-alpha-D-mannose + an N-acyl-(4R)-4-hydroxysphinganine-1-phosphoinositol
Not balanced or not checked.
Compounds:
- GDP (MNXM1103285; chebi:58189), C10H12N5O11P2, charge -3, SMILES NC1=NC2=C(N=CN2[C@@H]2O[C@H](COP(=O)([O-])OP(=O)([O-])[O-])[C@@H](O)[C@H]2O)C(=O)N1
- mannosylinositol phosphorylphytoceramide (MNXM127686; chebi:72582), C31H58NO17P*, charge -1, SMILES [*]C(=O)N[C@@H](COP(=O)([O-])O[C@@H]1[C@H](O)[C@H](O)[C@@H](O)[C@H](O)[C@H]1OC1O[C@H](CO)[C@@H](O)[C@H](O)[C@@H]1O)[C@H](O)[C@H](O)CCCCCCCCCCCCCC
- GDP-alpha-D-mannose (MNXM1104188; chebi:57527), C16H23N5O16P2, charge -2, SMILES NC1=NC2=C(N=CN2[C@@H]2O[C@H](COP(=O)([O-])OP(=O)([O-])O[C@H]3O[C@H](CO)[C@@H](O)[C@H](O)[C@@H]3O)[C@@H](O)[C@H]2O)C(=O)N1
- an N-acyl-(4R)-4-hydroxysphinganine-1-phosphoinositol (MNXM741720; chebi:64940), C25H48NO12P*, charge -1, SMILES [*]C(=O)N[C@@H](COP(=O)([O-])O[C@@H]1[C@H](O)[C@H](O)[C@@H](O)[C@H](O)[C@H]1O)[C@H](O)[C@H](O)CCCCCCCCCCCCCC

The same reaction in each source database:
- Rhea 35659: an N-acyl-(4R)-4-hydroxysphinganine-1-phosphoinositol + GDP-alpha-D-mannose = mannosylinositol phosphorylphytoceramide + GDP + H(+)
